One subsystem of Ecoli-GEM, a genome-scale metabolic model of Escherichia coli str. K-12 substr. MG1655: 366 reactions and 299 genes (part 2 of 3).

reaction | equation | compartment | EC | gene rule | PMID
FMN transporter, periplasm | FMN [cytosol] => FMN [periplasm] | several | - | yeeO [b1985] | -
Fructoselysine transport via proton symport (periplasm) | Fructoselysine [periplasm] + H+ [periplasm] => Fructoselysine [cytosol] + H+ [cytosol] | several | - | frlA [b3370] | -
D-fructuronate transport via proton symport, reversible (periplasm) | D-Fructuronate [periplasm] + H+ [periplasm] <=> D-Fructuronate [cytosol] + H+ [cytosol] | several | - | gntP [b4321] | -
Fructose transport via PEP:Pyr PTS (f6p generating) (periplasm) | D-Fructose [periplasm] + Phosphoenolpyruvate [cytosol] => D-Fructose 6-phosphate [cytosol] + Pyruvate [cytosol] | several | - | manY [b1818] and manX [b1817] and ptsI [b2416] and manZ [b1819] and ptsH [b2415] | -
D-fructose transport via PEP:Pyr PTS (periplasm) | D-Fructose [periplasm] + Phosphoenolpyruvate [cytosol] => D-Fructose 1-phosphate [cytosol] + Pyruvate [cytosol] | several | - | ptsH [b2415] and fruA [b2167] and fruB [b2169] and ptsI [b2416] | -
L-fucose transport via proton symport (periplasm) | L-Fucose [periplasm] + H+ [periplasm] <=> L-Fucose [cytosol] + H+ [cytosol] | several | - | fucP [b2801] | -
Fumarate transport via proton symport (2 H) (periplasm) | Fumarate [periplasm] + 2 H+ [periplasm] => Fumarate [cytosol] + 2 H+ [cytosol] | several | - | dctA [b3528] | -
Fumarate transport via proton symport (3 H) (periplasm) | Fumarate [periplasm] + 3 H+ [periplasm] => Fumarate [cytosol] + 3 H+ [cytosol] | several | - | dcuA [b4138] or dcuB [b4123] or dcuC [b0621] | -
F- efflux transport | Fluoride [cytosol] => Fluoride [periplasm] | several | - | crcB [b0624] | -
Sn-glycerol-3-phosphocholine transport via ABC system (periplasm) | ATP [cytosol] + Sn-Glycero-3-phosphocholine [periplasm] + H2O [cytosol] => ADP [cytosol] + Sn-Glycero-3-phosphocholine [cytosol] + H+ [cytosol] + Phosphate [cytosol] | several | - | ugpC [b3450] and ugpE [b3451] and ugpB [b3453] and ugpA [b3452] | -
Sn-glycerol-3-phosphoethanolamine transport via ABC system (periplasm) | ATP [cytosol] + Sn-Glycero-3-phosphoethanolamine [periplasm] + H2O [cytosol] => ADP [cytosol] + Sn-Glycero-3-phosphoethanolamine [cytosol] + H+ [cytosol] + Phosphate [cytosol] | several | - | ugpC [b3450] and ugpE [b3451] and ugpB [b3453] and ugpA [b3452] | -
Sn-glycerol-3-phosphoglycerol transport via ABC system (periplasm) | ATP [cytosol] + Glycerophosphoglycerol [periplasm] + H2O [cytosol] => ADP [cytosol] + Glycerophosphoglycerol [cytosol] + H+ [cytosol] + Phosphate [cytosol] | several | - | ugpC [b3450] and ugpE [b3451] and ugpB [b3453] and ugpA [b3452] | -
Sn-glycerol-3-phosphoethanolamine transport via ABC system (periplasm) | ATP [cytosol] + Sn-Glycero-3-phospho-1-inositol [periplasm] + H2O [cytosol] => ADP [cytosol] + Sn-Glycero-3-phospho-1-inositol [cytosol] + H+ [cytosol] + Phosphate [cytosol] | several | - | ugpC [b3450] and ugpE [b3451] and ugpB [b3453] and ugpA [b3452] | -
Sn-glycerol-3-phosphoserine transport via ABC system (periplasm) | ATP [cytosol] + Glycerophosphoserine [periplasm] + H2O [cytosol] => ADP [cytosol] + Glycerophosphoserine [cytosol] + H+ [cytosol] + Phosphate [cytosol] | several | - | ugpC [b3450] and ugpE [b3451] and ugpB [b3453] and ugpA [b3452] | -
Glucose-6-phosphate transport via phosphate antiport (periplasm) | D-Glucose 6-phosphate [periplasm] + 2 Phosphate [cytosol] => D-Glucose 6-phosphate [cytosol] + 2 Phosphate [periplasm] | several | - | uhpT [b3666] | -
L-galactonate transport via proton symport (periplasm) | L-Galactonate [periplasm] + H+ [periplasm] => L-Galactonate [cytosol] + H+ [cytosol] | several | - | lgoT [b4356] | -
D-galactonate transport via proton symport (periplasm) | D-Galactonate [periplasm] + H+ [periplasm] => D-Galactonate [cytosol] + H+ [cytosol] | several | - | dgoT [b3691] | -
D-galactarte transport via proton symport, reversible (periplasm) | D-Galactarate [periplasm] + H+ [periplasm] <=> D-Galactarate [cytosol] + H+ [cytosol] | several | - | gudP [b2789] or garP [b3127] | -
Galactitol transport via PEP:Pyr PTS (periplasm) | Galactitol [periplasm] + Phosphoenolpyruvate [cytosol] => Galactitol 1-phosphate [cytosol] + Pyruvate [cytosol] | several | - | gatC [b2092] and ptsH [b2415] and gatA [b2094] and gatB [b2093] and ptsI [b2416] | -
D-galacturonate transport via proton symport, reversible (periplasm) | D-Galacturonate [periplasm] + H+ [periplasm] <=> D-Galacturonate [cytosol] + H+ [cytosol] | several | - | exuT [b3093] | -
D-galactose transport via ABC system (periplasm) | ATP [cytosol] + D-Galactose [periplasm] + H2O [cytosol] => ADP [cytosol] + D-Galactose [cytosol] + H+ [cytosol] + Phosphate [cytosol] | several | 3.6.3.17 | (mglC [b2148] and mglA [b2149] and mglB [b2150]) or (ytfQ [b4227] and ytfT [b4230] and ytfR [b4485] and yjfF [b4231]) | -
D-galactose transport in via proton symport (periplasm) | D-Galactose [periplasm] + H+ [periplasm] => D-Galactose [cytosol] + H+ [cytosol] | several | - | galP [b2943] | -
D-Glucosamine 6-phosphate transport via phosphate antiport (periplasm) | D-Glucosamine 6-phosphate [periplasm] + 2 Phosphate [cytosol] => D-Glucosamine 6-phosphate [cytosol] + 2 Phosphate [periplasm] | several | - | uhpT [b3666] | -
D-glucosamine transport via PEP:Pyr PTS (periplasm) | D-Glucosamine [periplasm] + Phosphoenolpyruvate [cytosol] => D-Glucosamine 6-phosphate [cytosol] + Pyruvate [cytosol] | several | - | ptsH [b2415] and ptsI [b2416] and manZ [b1819] and manX [b1817] and manY [b1818] | -
D-gluconate transport via proton symport, reversible (periplasm) | D-Gluconate [periplasm] + H+ [periplasm] <=> D-Gluconate [cytosol] + H+ [cytosol] | several | - | gntP [b4321] or gntU [b4476] or gntT [b3415] or idnT [b4265] | -
D-glucarate transport via proton symport, reversible (periplasm) | D-Glucarate [periplasm] + H+ [periplasm] <=> D-Glucarate [cytosol] + H+ [cytosol] | several | - | garP [b3127] or gudP [b2789] | -
D-glucuronate transport via proton symport, reversible (periplasm) | D-Glucuronate [periplasm] + H+ [periplasm] <=> D-Glucuronate [cytosol] + H+ [cytosol] | several | - | kdgT [b3909] or exuT [b3093] | -
D-glucose transport via ABC system (periplasm) | ATP [cytosol] + D-Glucose [periplasm] + H2O [cytosol] => ADP [cytosol] + D-Glucose [cytosol] + H+ [cytosol] + Phosphate [cytosol] | several | 3.6.3.17 | mglA [b2149] and mglC [b2148] and mglB [b2150] | -
D-glucose transport via PEP:Pyr PTS (periplasm) | D-Glucose [periplasm] + Phosphoenolpyruvate [cytosol] => D-Glucose 6-phosphate [cytosol] + Pyruvate [cytosol] | several | - | (malX [b1621] and ptsH [b2415] and crr [b2417] and ptsI [b2416]) or (ptsG [b1101] and ptsI [b2416] and ptsH [b2415] and crr [b2417]) or (manZ [b1819] and ptsH [b2415] and manY [b1818] and manX [b1817] and ptsI [b2416]) | -
D-glucose transport in via proton symport (periplasm) | D-Glucose [periplasm] + H+ [periplasm] => D-Glucose [cytosol] + H+ [cytosol] | several | - | galP [b2943] | -
L-glutamine transport via ABC system (periplasm) | ATP [cytosol] + L-Glutamine [periplasm] + H2O [cytosol] => ADP [cytosol] + L-Glutamine [cytosol] + H+ [cytosol] + Phosphate [cytosol] | several | 3.6.3.21 | glnH [b0811] and glnQ [b0809] and glnP [b0810] | -
L-glutamate transport via ABC system (periplasm) | ATP [cytosol] + L-Glutamate [periplasm] + H2O [cytosol] => ADP [cytosol] + L-Glutamate [cytosol] + H+ [cytosol] + Phosphate [cytosol] | several | 3.6.3.21 | gltK [b0653] and gltI [b0655] and gltJ [b0654] and gltL [b0652] | -
4-aminobutyrate/glutamate antiport (periplasm) | 4-Aminobutanoate [cytosol] + L-Glutamate [periplasm] <=> 4-Aminobutanoate [periplasm] + L-Glutamate [cytosol] | several | - | gadC [b1492] | -
4-aminobutyrate transport in via proton symport (periplasm) | 4-Aminobutanoate [periplasm] + H+ [periplasm] => 4-Aminobutanoate [cytosol] + H+ [cytosol] | several | - | gabP [b2663] | -
L-glutamate transport via proton symport, reversible (periplasm) | L-Glutamate [periplasm] + H+ [periplasm] <=> L-Glutamate [cytosol] + H+ [cytosol] | several | - | gltP [b4077] | -
Na+/glutamate symport (periplasm) | L-Glutamate [periplasm] + Sodium [periplasm] => L-Glutamate [cytosol] + Sodium [cytosol] | several | - | gltS [b3653] | -
Glyceraldehyde facilitated diffusion (periplasm) | D-Glyceraldehyde [periplasm] <=> D-Glyceraldehyde [cytosol] | several | - | glpF [b3927] | -
Sn-Glycerol 2-phosphate transport via ABC system (periplasm) | ATP [cytosol] + Glycerol 2-phosphate [periplasm] + H2O [cytosol] => ADP [cytosol] + Glycerol 2-phosphate [cytosol] + H+ [cytosol] + Phosphate [cytosol] | several | - | ugpC [b3450] and ugpB [b3453] and ugpE [b3451] and ugpA [b3452] | -
Sn-Glycerol 3-phosphate transport via ABC system (periplasm) | ATP [cytosol] + Glycerol 3-phosphate [periplasm] + H2O [cytosol] => ADP [cytosol] + Glycerol 3-phosphate [cytosol] + H+ [cytosol] + Phosphate [cytosol] | several | 3.6.3.20 | ugpA [b3452] and ugpE [b3451] and ugpB [b3453] and ugpC [b3450] | -
Glycerol-3-phosphate : phosphate antiporter (periplasm) | Glycerol 3-phosphate [periplasm] + Phosphate [cytosol] => Glycerol 3-phosphate [cytosol] + Phosphate [periplasm] | several | - | glpT [b2240] | -
D-glycerate transport via proton symport, reversible (periplasm) | (R)-Glycerate [periplasm] + H+ [periplasm] <=> (R)-Glycerate [cytosol] + H+ [cytosol] | several | - | garP [b3127] or gudP [b2789] | -
Glycolate transport via proton symport, reversible (periplasm) | Glycolate [periplasm] + H+ [periplasm] <=> Glycolate [cytosol] + H+ [cytosol] | several | - | lldP [b3603] or glcA [b2975] | -
Glycolate transport via sodium symport (periplasm) | Glycolate [periplasm] + Sodium [periplasm] => Glycolate [cytosol] + Sodium [cytosol] | several | - | actP [b4067] | -
Glycerol transport via channel (periplasm) | Glycerol [cytosol] <=> Glycerol [periplasm] | several | - | glpF [b3927] (can also be spontaneous) | -
Guanine transport in via proton symport (periplasm) | Guanine [periplasm] + H+ [periplasm] => Guanine [cytosol] + H+ [cytosol] | several | - | xanP [b3654] | -
Guanine transport via diffusion (periplasm) | Guanine [periplasm] <=> Guanine [cytosol] | several | - | ghxQ [b4464] or ghxP [b4064] | -
H2O transport via diffusion (periplasm) | H2O [periplasm] <=> H2O [cytosol] | several | - | aqpZ [b0875] (can also be spontaneous) | -
H2s transport (periplasm) | Hydrogen sulfide [cytosol] => Hydrogen sulfide [periplasm] | several | - | none (spontaneous) | -
Hydrogen transport diffusion (periplasm) | Hydrogen [periplasm] <=> Hydrogen [cytosol] | several | - | none (spontaneous) | -
3-hydroxycinnamic acid transport via proton symport, reversible (periplasm) | 3-hydroxycinnamic acid [periplasm] + H+ [periplasm] <=> 3-hydroxycinnamic acid [cytosol] + H+ [cytosol] | several | - | mhpT [b0353] | -
Hexanoate transport via proton symport, reversible (periplasm) | H+ [periplasm] + Hexanoate (n-C6:0) [periplasm] <=> H+ [cytosol] + Hexanoate (n-C6:0) [cytosol] | several | - | atoE [b2223] | -
L-histidine transport via ABC system (periplasm) | ATP [cytosol] + H2O [cytosol] + L-Histidine [periplasm] => ADP [cytosol] + H+ [cytosol] + L-Histidine [cytosol] + Phosphate [cytosol] | several | 3.6.3.21 | hisM [b2307] and hisP [b2306] and hisQ [b2308] and hisJ [b2309] | -
L-histidine reversible transport via proton symport (periplasm) | H+ [periplasm] + L-Histidine [periplasm] <=> H+ [cytosol] + L-Histidine [cytosol] | several | - | aroP [b0112] | -
L-homoserineserine efflux via proton symport | H+ [periplasm] + L-Homoserine [cytosol] => H+ [cytosol] + L-Homoserine [periplasm] | several | - | rhtA [b0813] or rhtB [b3824] | -
3-(3-hydroxyphenyl)propionate transport via proton symport, reversible (periplasm) | 3-(3-hydroxy-phenyl)propionate [periplasm] + H+ [periplasm] <=> 3-(3-hydroxy-phenyl)propionate [cytosol] + H+ [cytosol] | several | - | mhpT [b0353] | -
Hypoxanthine transport (periplasm) | Hypoxanthine [periplasm] <=> Hypoxanthine [cytosol] | several | - | ghxP [b4064] or ghxQ [b4464] | -
L-idonate transport via proton symport, reversible (periplasm) | H+ [periplasm] + L-Idonate [periplasm] <=> H+ [cytosol] + L-Idonate [cytosol] | several | 3.6.3 | idnT [b4265] | -
Na+/myo-inositol symporter (periplasm) | Myo-Inositol [periplasm] + Sodium [periplasm] => Myo-Inositol [cytosol] + Sodium [cytosol] | several | - | yidK [b3679] | -
Isethionate transport via ABC system (periplasm) | ATP [cytosol] + H2O [cytosol] + Isethionic acid [periplasm] => ADP [cytosol] + H+ [cytosol] + Isethionic acid [cytosol] + Phosphate [cytosol] | several | - | (tauA [b0365] and tauB [b0366] and tauC [b0367]) or (ssuB [b0933] and ssuC [b0934] and ssuA [b0936]) | -
KDO(2)-lipid IV A transport via ABC system (periplasm) | ATP [cytosol] + H2O [cytosol] + KDO(2)-lipid IV(A) [cytosol] => ADP [cytosol] + H+ [cytosol] + KDO(2)-lipid IV(A) [periplasm] + Phosphate [cytosol] | several | - | msbA [b0914] | -
L-alanyl-D-glutamate transport in via proton symport (periplasm) | L-alanine-D-glutamate [periplasm] + H+ [periplasm] => L-alanine-D-glutamate [cytosol] + H+ [cytosol] | several | - | dtpD [b0709] or dtpA [b1634] or dtpB [b3496] or dtpC [b4130] | -
L-alanyl-L-glutamate transport in via proton symport (periplasm) | L-alanine-L-glutamate [periplasm] + H+ [periplasm] => L-alanine-L-glutamate [cytosol] + H+ [cytosol] | several | - | dtpA [b1634] or dtpB [b3496] or dtpC [b4130] or dtpD [b0709] | -
Lipoate transport via proton symport (periplasm) | H+ [periplasm] + Lipoate [periplasm] => H+ [cytosol] + Lipoate [cytosol] | several | - | - | -
L-Lyxose transport via proton symport (periplasm) | H+ [periplasm] + L-Lyxose [periplasm] => H+ [cytosol] + L-Lyxose [cytosol] | several | - | rhaT [b3907] | -
L-lactate reversible transport via proton symport (periplasm) | H+ [periplasm] + L-Lactate [periplasm] <=> H+ [cytosol] + L-Lactate [cytosol] | several | - | lldP [b3603] or glcA [b2975] | -
D-Malate transport via proton symport (2 H) (periplasm) | 2 H+ [periplasm] + D-Malate [periplasm] => 2 H+ [cytosol] + D-Malate [cytosol] | several | - | dctA [b3528] | -
Maltohexaose transport via ABC system (periplasm) | ATP [cytosol] + H2O [cytosol] + Maltohexaose [periplasm] => ADP [cytosol] + H+ [cytosol] + Maltohexaose [cytosol] + Phosphate [cytosol] | several | - | malE [b4034] and malG [b4032] and malF [b4033] and malK [b4035] | -
Maltopentaose transport via ABC system (periplasm) | ATP [cytosol] + H2O [cytosol] + Maltopentaose [periplasm] => ADP [cytosol] + H+ [cytosol] + Maltopentaose [cytosol] + Phosphate [cytosol] | several | - | malK [b4035] and malG [b4032] and malF [b4033] and malE [b4034] | -
Maltotriose transport via ABC system (periplasm) | ATP [cytosol] + H2O [cytosol] + Maltotriose [periplasm] => ADP [cytosol] + H+ [cytosol] + Maltotriose [cytosol] + Phosphate [cytosol] | several | 3.6.3 | malE [b4034] and malK [b4035] and malF [b4033] and malG [b4032] | -
Maltotetraose transport via ABC system (periplasm) | ATP [cytosol] + H2O [cytosol] + Maltotetraose [periplasm] => ADP [cytosol] + H+ [cytosol] + Maltotetraose [cytosol] + Phosphate [cytosol] | several | 3.6.3 | malF [b4033] and malG [b4032] and malE [b4034] and malK [b4035] | -
Maltose transport via ABC system (periplasm) | ATP [cytosol] + H2O [cytosol] + Maltose [periplasm] => ADP [cytosol] + H+ [cytosol] + Maltose [cytosol] + Phosphate [cytosol] | several | 3.6.3.19 | malF [b4033] and malK [b4035] and malG [b4032] and malE [b4034] | -
Maltose transport via PEP:Pyr PTS (periplasm) | Maltose [periplasm] + Phosphoenolpyruvate [cytosol] => Maltose 6'-phosphate [cytosol] + Pyruvate [cytosol] | several | - | malX [b1621] and crr [b2417] and ptsH [b2415] and ptsI [b2416] | -
Mannose-6-phosphate transport via phosphate antiport (periplasm) | D-Mannose 6-phosphate [periplasm] + 2 Phosphate [cytosol] => D-Mannose 6-phosphate [cytosol] + 2 Phosphate [periplasm] | several | - | uhpT [b3666] | -
2-O-alpha-mannosyl-D-glycerate transport via PEP:Pyr PTS (periplasm) | 2(alpha-D-Mannosyl)-D-glycerate [periplasm] + Phosphoenolpyruvate [cytosol] => 2(alpha-D-Mannosyl-6-phosphate)-D-glycerate [cytosol] + Pyruvate [cytosol] | several | - | ptsH [b2415] and mngA [b0731] and ptsI [b2416] | -
D-mannose transport via PEP:Pyr PTS (periplasm) | D-Mannose [periplasm] + Phosphoenolpyruvate [cytosol] => D-Mannose 6-phosphate [cytosol] + Pyruvate [cytosol] | several | - | manZ [b1819] and manY [b1818] and manX [b1817] and ptsI [b2416] and ptsH [b2415] | -
Methanol reversible transport via diffusion (periplasm) | Methanol [periplasm] <=> Methanol [cytosol] | several | - | none (spontaneous) | -
Methylpshophonic acid abc transporter | ATP [cytosol] + H2O [cytosol] + Methylphosphonic acid [periplasm] => ADP [cytosol] + H+ [cytosol] + Methylphosphonic acid [cytosol] + Phosphate [cytosol] | several | - | phnE1 [b4104] and phnD [b4105] and phnC [b4106] | -
D-methionine transport via ABC system (periplasm) | ATP [cytosol] + H2O [cytosol] + D-Methionine [periplasm] => ADP [cytosol] + H+ [cytosol] + D-Methionine [cytosol] + Phosphate [cytosol] | several | - | metI [b0198] and metN [b0199] and metQ [b0197] | -
1-O-methyl-Beta-D-glucuronate transport via proton symport (periplasm) | H+ [periplasm] + 1-O-methyl-Beta-D-glucuronate [periplasm] => H+ [cytosol] + 1-O-methyl-Beta-D-glucuronate [cytosol] | several | - | uidB [b1616] | -
L-methionine S-oxide transport via ABC system (periplasm) | ATP [cytosol] + H2O [cytosol] + L-Methionine Sulfoxide [periplasm] => ADP [cytosol] + H+ [cytosol] + L-Methionine Sulfoxide [cytosol] + Phosphate [cytosol] | several | - | - | -
L-methionine R-oxide transport via ABC system (periplasm) | ATP [cytosol] + H2O [cytosol] + L-methionine-R-sulfoxide [periplasm] => ADP [cytosol] + H+ [cytosol] + L-methionine-R-sulfoxide [cytosol] + Phosphate [cytosol] | several | - | - | -
S-methylmethionine permease (periplasm) | H+ [periplasm] + S-Methyl-L-methionine [periplasm] => H+ [cytosol] + S-Methyl-L-methionine [cytosol] | several | - | mmuP [b0260] | -
Mannitol transport via PEP:Pyr PTS (periplasm) | D-Mannitol [periplasm] + Phosphoenolpyruvate [cytosol] => D-Mannitol 1-phosphate [cytosol] + Pyruvate [cytosol] | several | - | (ptsH [b2415] and mtlA [b3599] and ptsI [b2416]) or (ptsH [b2415] and cmtB [b2934] and cmtA [b2933] and ptsI [b2416]) or (ptsH [b2415] and srlB [b2704] and srlA [b2702] and srlE [b2703] and ptsI [b2416]) | -
Methanesulfonate transport via ABC system (periplasm) | ATP [cytosol] + H2O [cytosol] + Methanesulfonate [periplasm] => ADP [cytosol] + H+ [cytosol] + Methanesulfonate [cytosol] + Phosphate [cytosol] | several | - | ssuB [b0933] and ssuA [b0936] and ssuC [b0934] | -
Nicotinic acid uptake (periplasm) | Nicotinate [periplasm] => Nicotinate [cytosol] | several | - | - | -
NMN permease (periplasm) | NMN [periplasm] => NMN [cytosol] | several | - | pnuC [b0751] | -
NMN transport via NMN glycohydrolase (periplasm) | H2O [cytosol] + NMN [periplasm] => H+ [cytosol] + Nicotinamide [cytosol] + Alpha-D-Ribose 5-phosphate [cytosol] | several | 3.2.2.14 | - | -
Orotate transport via proton symport (2 H) (periplasm) | 2 H+ [periplasm] + Orotate [periplasm] => 2 H+ [cytosol] + Orotate [cytosol] | several | - | dctA [b3528] | -
Phosphatidate transport via ABC system (n-C12:0, periplasm) | ATP [cytosol] + H2O [cytosol] + 1,2-didodecanoyl-sn-glycerol 3-phosphate [cytosol] => ADP [cytosol] + H+ [cytosol] + 1,2-didodecanoyl-sn-glycerol 3-phosphate [periplasm] + Phosphate [cytosol] | several | - | msbA [b0914] | -
Phosphatidate transport via ABC system (n-C14:0, periplasm) | ATP [cytosol] + H2O [cytosol] + 1,2-ditetradecanoyl-sn-glycerol 3-phosphate [cytosol] => ADP [cytosol] + H+ [cytosol] + 1,2-ditetradecanoyl-sn-glycerol 3-phosphate [periplasm] + Phosphate [cytosol] | several | - | msbA [b0914] | -
Phosphatidate transport via ABC system (n-C14:1, periplasm) | ATP [cytosol] + H2O [cytosol] + 1,2-ditetradec-7-enoyl-sn-glycerol 3-phosphate [cytosol] => ADP [cytosol] + H+ [cytosol] + 1,2-ditetradec-7-enoyl-sn-glycerol 3-phosphate [periplasm] + Phosphate [cytosol] | several | - | msbA [b0914] | -
Phosphatidate transport via ABC system (n-C16:0, periplasm) | ATP [cytosol] + H2O [cytosol] + 1,2-dihexadecanoyl-sn-glycerol 3-phosphate [cytosol] => ADP [cytosol] + H+ [cytosol] + 1,2-dihexadecanoyl-sn-glycerol 3-phosphate [periplasm] + Phosphate [cytosol] | several | - | msbA [b0914] | -
Phosphatidate transport via ABC system (n-C16:1, periplasm) | ATP [cytosol] + H2O [cytosol] + 1,2-dihexadec-9-enoyl-sn-glycerol 3-phosphate [cytosol] => ADP [cytosol] + H+ [cytosol] + 1,2-dihexadec-9-enoyl-sn-glycerol 3-phosphate [periplasm] + Phosphate [cytosol] | several | - | msbA [b0914] | -
Phosphatidate transport via ABC system (n-C18:0, periplasm) | ATP [cytosol] + H2O [cytosol] + 1,2-dioctadecanoyl-sn-glycerol 3-phosphate [cytosol] => ADP [cytosol] + H+ [cytosol] + 1,2-dioctadecanoyl-sn-glycerol 3-phosphate [periplasm] + Phosphate [cytosol] | several | - | msbA [b0914] | -
Phosphatidate transport via ABC system (n-C18:1, periplasm) | ATP [cytosol] + H2O [cytosol] + 1,2-dioctadec-11-enoyl-sn-glycerol 3-phosphate [cytosol] => ADP [cytosol] + H+ [cytosol] + 1,2-dioctadec-11-enoyl-sn-glycerol 3-phosphate [periplasm] + Phosphate [cytosol] | several | - | msbA [b0914] | -
Phenylacetaldehyde reversible transport via proton symport (periplasm) | H+ [periplasm] + Phenylacetaldehyde [periplasm] <=> H+ [cytosol] + Phenylacetaldehyde [cytosol] | several | - | - | -
Phosphatidylethanolamine transport via ABC system (n-C12:0, periplasm) | ATP [cytosol] + H2O [cytosol] + Phosphatidylethanolamine (didodecanoyl, n-C12:0) [cytosol] => ADP [cytosol] + H+ [cytosol] + Phosphatidylethanolamine (didodecanoyl, n-C12:0) [periplasm] + Phosphate [cytosol] | several | - | msbA [b0914] | -
Phosphatidylethanolamine transport via ABC system (n-C14:0, periplasm) | ATP [cytosol] + H2O [cytosol] + Phosphatidylethanolamine (ditetradecanoyl, n-C14:0) [cytosol] => ADP [cytosol] + H+ [cytosol] + Phosphatidylethanolamine (ditetradecanoyl, n-C14:0) [periplasm] + Phosphate [cytosol] | several | - | msbA [b0914] | -
Phosphatidylethanolamine transport via ABC system (n-C14:1, periplasm) | ATP [cytosol] + H2O [cytosol] + Phosphatidylethanolamine (ditetradec-7-enoyl, n-C14:1) [cytosol] => ADP [cytosol] + H+ [cytosol] + Phosphatidylethanolamine (ditetradec-7-enoyl, n-C14:1) [periplasm] + Phosphate [cytosol] | several | - | msbA [b0914] | -
Phosphatidylethanolamine transport via ABC system (n-C16:0, periplasm) | ATP [cytosol] + H2O [cytosol] + Phosphatidylethanolamine (dihexadecanoyl, n-C16:0) [cytosol] => ADP [cytosol] + H+ [cytosol] + Phosphatidylethanolamine (dihexadecanoyl, n-C16:0) [periplasm] + Phosphate [cytosol] | several | - | msbA [b0914] | -
Phosphatidylethanolamine transport via ABC system (n-C16:1, periplasm) | ATP [cytosol] + H2O [cytosol] + Phosphatidylethanolamine (dihexadec-9enoyl, n-C16:1) [cytosol] => ADP [cytosol] + H+ [cytosol] + Phosphatidylethanolamine (dihexadec-9enoyl, n-C16:1) [periplasm] + Phosphate [cytosol] | several | - | msbA [b0914] | -
Phosphatidylethanolamine transport via ABC system (n-C18:0, periplasm) | ATP [cytosol] + H2O [cytosol] + Phosphatidylethanolamine (dioctadecanoyl, n-C18:0) [cytosol] => ADP [cytosol] + H+ [cytosol] + Phosphatidylethanolamine (dioctadecanoyl, n-C18:0) [periplasm] + Phosphate [cytosol] | several | - | msbA [b0914] | -
Phosphatidylethanolamine transport via ABC system (n-C18:1, periplasm) | ATP [cytosol] + H2O [cytosol] + Phosphatidylethanolamine (dioctadec-11-enoyl, n-C18:1) [cytosol] => ADP [cytosol] + H+ [cytosol] + Phosphatidylethanolamine (dioctadec-11-enoyl, n-C18:1) [periplasm] + Phosphate [cytosol] | several | - | msbA [b0914] | -
Phosphatidylglycerol transport via ABC system (n-C12:0, periplasm) | ATP [cytosol] + H2O [cytosol] + Phosphatidylglycerol (didodecanoyl, n-C12:0) [cytosol] => ADP [cytosol] + H+ [cytosol] + Phosphatidylglycerol (didodecanoyl, n-C12:0) [periplasm] + Phosphate [cytosol] | several | - | msbA [b0914] | -
Phosphatidylglycerol transport via ABC system (n-C14:0, periplasm) | ATP [cytosol] + H2O [cytosol] + Phosphatidylglycerol (ditetradecanoyl, n-C14:0) [cytosol] => ADP [cytosol] + H+ [cytosol] + Phosphatidylglycerol (ditetradecanoyl, n-C14:0) [periplasm] + Phosphate [cytosol] | several | - | msbA [b0914] | -
Phosphatidylglycerol transport via ABC system (n-C14:1, periplasm) | ATP [cytosol] + H2O [cytosol] + Phosphatidylglycerol (ditetradec-7-enoyl, n-C14:1) [cytosol] => ADP [cytosol] + H+ [cytosol] + Phosphatidylglycerol (ditetradec-7-enoyl, n-C14:1) [periplasm] + Phosphate [cytosol] | several | - | msbA [b0914] | -
Phosphatidylglycerol transport via ABC system (n-C16:0, periplasm) | ATP [cytosol] + H2O [cytosol] + Phosphatidylglycerol (dihexadecanoyl, n-C16:0) [cytosol] => ADP [cytosol] + H+ [cytosol] + Phosphatidylglycerol (dihexadecanoyl, n-C16:0) [periplasm] + Phosphate [cytosol] | several | - | msbA [b0914] | -
Phosphatidylglycerol transport via ABC system (n-C16:1, periplasm) | ATP [cytosol] + H2O [cytosol] + Phosphatidylglycerol (dihexadec-9-enoyl, n-C16:1) [cytosol] => ADP [cytosol] + H+ [cytosol] + Phosphatidylglycerol (dihexadec-9-enoyl, n-C16:1) [periplasm] + Phosphate [cytosol] | several | - | msbA [b0914] | -
Phosphatidylglycerol transport via ABC system (n-C18:0, periplasm) | ATP [cytosol] + H2O [cytosol] + Phosphatidylglycerol (dioctadecanoyl, n-C18:0) [cytosol] => ADP [cytosol] + H+ [cytosol] + Phosphatidylglycerol (dioctadecanoyl, n-C18:0) [periplasm] + Phosphate [cytosol] | several | - | msbA [b0914] | -
Phosphatidylglycerol transport via ABC system (n-C18:1, periplasm) | ATP [cytosol] + H2O [cytosol] + Phosphatidylglycerol (dioctadec-11-enoyl, n-C18:1) [cytosol] => ADP [cytosol] + H+ [cytosol] + Phosphatidylglycerol (dioctadec-11-enoyl, n-C18:1) [periplasm] + Phosphate [cytosol] | several | - | msbA [b0914] | -
Phosphatidylglycerophosphate transport via ABC system (n-C12:0, periplasm) | ATP [cytosol] + H2O [cytosol] + Phosphatidylglycerophosphate (didodecanoyl, n-C12:0) [cytosol] => ADP [cytosol] + H+ [cytosol] + Phosphatidylglycerophosphate (didodecanoyl, n-C12:0) [periplasm] + Phosphate [cytosol] | several | - | msbA [b0914] | -
Phosphatidylglycerophosphate transport via ABC system (n-C14:0, periplasm) | ATP [cytosol] + H2O [cytosol] + Phosphatidylglycerophosphate (ditetradecanoyl, n-C14:0) [cytosol] => ADP [cytosol] + H+ [cytosol] + Phosphatidylglycerophosphate (ditetradecanoyl, n-C14:0) [periplasm] + Phosphate [cytosol] | several | - | msbA [b0914] | -

Subsystem: Transport, Inner Membrane